BioModels MODEL1111240001: Huthmacher2010_HumanErythrocyte_MetabolicNetwork (part 1 of 4)

Publication: PMID 20807400

This model is from the article:
Antimalarial drug targets in Plasmodium falciparum predicted by st age-specific metabolic network analysis.
Huthmacher C, Hoppe A, Bulik S, Holzhütter HG. BMC Syst Biol. 2010 Aug 31;4:120. 20807400 ,
Abstract:
BACKGROUND:
Despite enormous efforts to combat malaria the disease still afflicts up to half a billion people each year of which more than one million die. Currently no appro ved vaccine is available and resistances to antimalarials are widely spread. Henc e, new antimalarial drugs are urgently needed. RESULTS:
Here, we present a computational analysis of the metabolism of Plasmodium falcipa rum, the deadliest malaria pathogen. We assembled a compartmentalized metabolic m odel and predicted life cycle stage specific metabolism with the help of a flux b alance approach that integrates gene expression data. Predicted metabolite exchan ges between parasite and host were found to be in good accordance with experiment al findings when the parasite's metabolic network was embedded into that of its h ost (erythrocyte). Knock-out simulations identified 307 indispensable metabolic r eactions within the parasite. 35 out of 57 experimentally demonstrated essential enzymes were recovered and another 16 enzymes, if additionally the assumption was made that nutrient uptake from the host cell is limited and all reactions cataly zed by the inhibited enzyme are blocked. This predicted set of putative drug targ ets, shown to be enriched with true targets by a factor of at least 2.75, was fur ther analyzed with respect to homology to human enzymes, functional similarity to therapeutic targets in other organisms and their predicted potency for prophylax is and disease treatment. CONCLUSIONS:
The results suggest that the set of essential enzymes predicted by our flux balan ce approach represents a promising starting point for further drug development.

Compartments: blood (size 2); cytosol_host (size 1)

Species
- G00055_c_host [cytosol_host]
- N-Ribosylnicotinamide [cytosol_host]: symbol C03150_c_host
- N-Methylhistamine [cytosol_host]: symbol C05127_c_host
- Deoxyguanosine [cytosol_host]: symbol C00330_c_host
- L-Valine [cytosol_host]: symbol C00183_c_host
- L-Valine [blood]: symbol C00183_b
- 1-Radyl-2-acyl-sn-glycero-3-phosphocholine [cytosol_host]: symbol C05212_c_host
- 1,2-Diacyl-sn-glycerol [cytosol_host]: symbol C00641_c_host
- Sulfite [cytosol_host]: symbol C00094_c_host
- dTDP-glucose [cytosol_host]: symbol C00842_c_host
- 5-Hydroxyindoleacetaldehyde [cytosol_host]: symbol C05634_c_host
- D-Erythrose 4-phosphate [cytosol_host]: symbol C00279_c_host
- Indole-3-acetate [cytosol_host]: symbol C00954_c_host
- o-Methoxyphenol [cytosol_host]: symbol C01502_c_host
- 1-(1-Alkenyl)-sn-glycero-3-phosphoethanolamine [cytosol_host]: symbol C04635_c_host
- Isopentenyl diphosphate [cytosol_host]: symbol C00129_c_host
- Xanthosine [cytosol_host]: symbol C01762_c_host
- Cytidine [cytosol_host]: symbol C00475_c_host
- Cytidine [blood]: symbol C00475_b
- Taurine [cytosol_host]: symbol C00245_c_host
- Taurine [blood]: symbol C00245_b
- Deoxyuridine [cytosol_host]: symbol C00526_c_host
- N-Acylneuraminate 9-phosphate [cytosol_host]: symbol C01200_c_host
- Potassium [cytosol_host]: symbol C00238_c_host
- Potassium [blood]: symbol C00238_b
- H2O2 [cytosol_host]: symbol C00027_c_host
- SN-38 [cytosol_host]: symbol C11173_c_host
- C16681_c_host [cytosol_host]
- Protein dithiol [cytosol_host]: symbol C02315_c_host
- Leukotriene B4 [cytosol_host]: symbol C02165_c_host
- 2-Propyn-1-al [cytosol_host]: symbol C05985_c_host
- Aniline [cytosol_host]: symbol C00292_c_host
- 5-Amino-4-imidazolecarboxyamide [cytosol_host]: symbol C04051_c_host
- 2-Deoxy-D-ribose 5-phosphate [cytosol_host]: symbol C00673_c_host
- D-4-Hydroxy-2-oxoglutarate [cytosol_host]: symbol C05946_c_host
- 4-Aminobutanal [cytosol_host]: symbol C00555_c_host
- R-S-Glutathione [blood]: symbol C02320_b
- R-S-Glutathione [cytosol_host]: symbol C02320_c_host
- Sorbitol 6-phosphate [cytosol_host]: symbol C01096_c_host
- dGDP [cytosol_host]: symbol C00361_c_host
- Pyridoxamine [cytosol_host]: symbol C00534_c_host
- Reduced FMN [cytosol_host]: symbol C01847_c_host
- D-Glucono-1,5-lactone 6-phosphate [cytosol_host]: symbol C01236_c_host
- beta-Aminopropion aldehyde [cytosol_host]: symbol C05665_c_host
- Imidazole [cytosol_host]: symbol C01589_c_host
- 20-Hydroxy-3-oxopregn-4-en-21-al [cytosol_host]: symbol C04108_c_host
- Aldophosphamide [cytosol_host]: symbol C07645_c_host
- Ethanol [cytosol_host]: symbol C00469_c_host
- Carbonic acid [cytosol_host]: symbol C01353_c_host
- Testosterone [cytosol_host]: symbol C00535_c_host
- 2-Phospho-D-glycerate [cytosol_host]: symbol C00631_c_host
- 4-(2-Aminoethyl)-1,2-benzenediol [cytosol_host]: symbol C03758_c_host
- L-1-Pyrroline-3-hydroxy-5-carboxylate [cytosol_host]: symbol C04281_c_host
- 2-Amino-3-oxoadipate [cytosol_host]: symbol C05520_c_host
- trans-3-Chloroacrylic acid [cytosol_host]: symbol C06614_c_host
- dITP [cytosol_host]: symbol C01345_c_host
- Succinyl-CoA [cytosol_host]: symbol C00091_c_host
- 4-Aminobutanoate [cytosol_host]: symbol C00334_c_host
- FAD [cytosol_host]: symbol C00016_c_host
- 3',5'-Cyclic AMP [cytosol_host]: symbol C00575_c_host
- Urea [cytosol_host]: symbol C00086_c_host
- N-Acetyl-D-glucosamine 6-phosphate [cytosol_host]: symbol C00357_c_host
- Phosphoprotein [cytosol_host]: symbol C00562_c_host
- Methylglyoxal [cytosol_host]: symbol C00546_c_host
- Se-Adenosylselenomethionine [cytosol_host]: symbol C05691_c_host
- D-Glucose 1-phosphate [cytosol_host]: symbol C00103_c_host
- Pyrimidine 5'-nucleotide [cytosol_host]: symbol C03536_c_host
- Lactaldehyde [cytosol_host]: symbol C05999_c_host
- Prostaglandin F2alpha [cytosol_host]: symbol C00639_c_host
- Spermidine [cytosol_host]: symbol C00315_c_host
- Spermidine [blood]: symbol C00315_b
- 2-Methyl-3-oxopropanoate [cytosol_host]: symbol C00349_c_host
- D-Xylulose 5-phosphate [cytosol_host]: symbol C00231_c_host
- N-Acetyl-D-glucosamine [cytosol_host]: symbol C00140_c_host
- Calcium [cytosol_host]: symbol C00076_c_host
- Calcium [blood]: symbol C00076_b
- (S)-Malate [cytosol_host]: symbol C00149_c_host
- Protein tyrosine [cytosol_host]: symbol C00585_c_host
- C16618_c_host [cytosol_host]
- 3alpha,7alpha-Dihydroxy-5beta-cholestan-26-al [cytosol_host]: symbol C05445_c_host
- Propynoate [cytosol_host]: symbol C00804_c_host
- FMN [cytosol_host]: symbol C00061_c_host
- Thioguanine [cytosol_host]: symbol C07648_c_host
- Tetradecanoic acid [cytosol_host]: symbol C06424_c_host
- Tetradecanoic acid [blood]: symbol C06424_b
- N-Acetylneuraminate [cytosol_host]: symbol C00270_c_host
- Ethanolamine [cytosol_host]: symbol C00189_c_host
- Ethanolamine [blood]: symbol C00189_b
- Acetate [cytosol_host]: symbol C00033_c_host
- L-Iditol [cytosol_host]: symbol C01507_c_host
- Insulin dithiol [cytosol_host]: symbol C02288_c_host
- Folate [cytosol_host]: symbol C00504_c_host
- Folate [blood]: symbol C00504_b
- Dimethylallyl diphosphate [cytosol_host]: symbol C00235_c_host
- G00052_c_host [cytosol_host]
- Glycerone phosphate [cytosol_host]: symbol C00111_c_host
- L-Lysine [cytosol_host]: symbol C00047_c_host
- L-Lysine [blood]: symbol C00047_b
- D-Glucuronolactone [cytosol_host]: symbol C02670_c_host
- Homovanillate [cytosol_host]: symbol C05582_c_host
- 1D-myo-Inositol 1,4-bisphosphate [cytosol_host]: symbol C01220_c_host
- Palmitoyl-CoA [cytosol_host]: symbol C00154_c_host
- S-Succinylglutathione [cytosol_host]: symbol C03174_c_host
- D-Fructose 1,6-bisphosphate [cytosol_host]: symbol C00354_c_host
- Pyridoxal phosphate [cytosol_host]: symbol C00018_c_host
- L-Proline [blood]: symbol C00148_b
- L-Proline [cytosol_host]: symbol C00148_c_host
- 3-Hydroxyanthranilate [cytosol_host]: symbol C00632_c_host
- L-Carnitine [cytosol_host]: symbol C00318_c_host
- L-Carnitine [blood]: symbol C00318_b
- Imidazole-4-acetaldehyde [cytosol_host]: symbol C05130_c_host
- Estrone [cytosol_host]: symbol C00468_c_host
- UDP-D-galactose [cytosol_host]: symbol C00052_c_host
- Aminofructose 6-phosphate [cytosol_host]: symbol C12214_c_host
- 2'-Deoxyinosine 5'-phosphate [cytosol_host]: symbol C06196_c_host
- L-2-Amino-3-oxobutanoic acid [cytosol_host]: symbol C03508_c_host
- 3-Chloroallyl aldehyde [cytosol_host]: symbol C06613_c_host
- Protein N-ubiquityllysine [cytosol_host]: symbol C03635_c_host
- D-Ribulose 5-phosphate [cytosol_host]: symbol C00199_c_host
- Octadecanoic acid [blood]: symbol C01530_b
- Octadecanoic acid [cytosol_host]: symbol C01530_c_host
- 1H-Imidazole-4-ethanamine [cytosol_host]: symbol C00388_c_host
- 1-(5'-Phosphoribosyl)-5-amino-4-(N-succinocarboxamide)-imidazole [cytosol_host]: symbol C04823_c_host
- ADP [cytosol_host]: symbol C00008_c_host
- (2R)-2-Hydroxy-3-(phosphonooxy)-propanal [cytosol_host]: symbol C00118_c_host
- Deoxyadenosine [cytosol_host]: symbol C00559_c_host
- Phosphatidylglycerol [cytosol_host]: symbol C00344_c_host
- Protein L-isoaspartate methyl ester [cytosol_host]: symbol C04311_c_host
- Oxaloacetate [cytosol_host]: symbol C00036_c_host
- L-Phenylalanine [blood]: symbol C00079_b
- L-Phenylalanine [cytosol_host]: symbol C00079_c_host
- Methylimidazole acetaldehyde [cytosol_host]: symbol C05827_c_host
- L-Histidine [blood]: symbol C00135_b
- L-Histidine [cytosol_host]: symbol C00135_c_host
- 4-Trimethylammoniobutanoate [cytosol_host]: symbol C01181_c_host
- Fe2+ [cytosol_host]: symbol C14818_c_host
- Fe2+ [blood]: symbol C14818_b
- trans,trans-Farnesyl diphosphate [cytosol_host]: symbol C00448_c_host
- Imidazole-4-acetate [cytosol_host]: symbol C02835_c_host
- active-glyoxalase-II [cytosol_host]: symbol U00067_c_host
- Thiopurine [cytosol_host]: symbol C01756_c_host
- IMP [cytosol_host]: symbol C00130_c_host
- Thiamin diphosphate [cytosol_host]: symbol C00068_c_host
- (R)-S-Lactoylglutathione [cytosol_host]: symbol C03451_c_host
- GMP [cytosol_host]: symbol C00144_c_host
- Orthophosphate [blood]: symbol C00009_b
- Orthophosphate [cytosol_host]: symbol C00009_c_host
- Phosphoenol-4-deoxy-3-tetrulosonate [cytosol_host]: symbol C04309_c_host
- Xanthine [blood]: symbol C00385_b
- Xanthine [cytosol_host]: symbol C00385_c_host
- Fe3+ [cytosol_host]: symbol C14819_c_host
- Fe3+ [blood]: symbol C14819_b
- Linoleoyl-CoA [cytosol_host]: symbol C02050_c_host
- 4-Methylumbelliferone [cytosol_host]: symbol C03081_c_host
- C16633_c_host [cytosol_host]
- L-Threonine [cytosol_host]: symbol C00188_c_host
- L-Threonine [blood]: symbol C00188_b
- Guanosine [blood]: symbol C00387_b
- Guanosine [cytosol_host]: symbol C00387_c_host
- 2-Oxoglutarate [cytosol_host]: symbol C00026_c_host
- C16641_c_host [cytosol_host]
- Protein glutamate [cytosol_host]: symbol C00614_c_host
- 6-Mercaptopurin [cytosol_host]: symbol C02380_c_host
- 3-Butyn-1-al [cytosol_host]: symbol C06145_c_host
- (9Z)-Hexadecenoic acid [blood]: symbol C08362_b
- (9Z)-Hexadecenoic acid [cytosol_host]: symbol C08362_c_host
- Acetylcholine [cytosol_host]: symbol C01996_c_host
- Anisole [cytosol_host]: symbol C01403_c_host
- Androst-5-ene-3beta,17beta-diol [cytosol_host]: symbol C04295_c_host
- Succinate [cytosol_host]: symbol C00042_c_host
- 5-Oxoproline [cytosol_host]: symbol C01879_c_host
- Chloral hydrate [cytosol_host]: symbol C06899_c_host
- 9-(5-Phospho-1-ribofuranosyl)-6-mercaptopurine [cytosol_host]: symbol C04646_c_host
- 4-Amino-5-hydroxymethyl-2-methylpyrimidine [cytosol_host]: symbol C01279_c_host
- 4-Amino-5-hydroxymethyl-2-methylpyrimidine [blood]: symbol C01279_b
- Geranyl diphosphate [cytosol_host]: symbol C00341_c_host
- Pyruvate [cytosol_host]: symbol C00022_c_host
- GTP [cytosol_host]: symbol C00044_c_host
- L-Cysteine [blood]: symbol C00097_b
- L-Cysteine [cytosol_host]: symbol C00097_c_host
- 3-Phospho-D-glycerate [cytosol_host]: symbol C00197_c_host
- 3-Phospho-D-erythronate [cytosol_host]: symbol C03356_c_host
- dUDP [cytosol_host]: symbol C01346_c_host
- Thiocyanate [cytosol_host]: symbol C01755_c_host
- dGMP [cytosol_host]: symbol C00362_c_host
- Protein lysine [cytosol_host]: symbol C02188_c_host
- 2,3-Bisphospho-D-glycerate [cytosol_host]: symbol C01159_c_host
- NADH [cytosol_host]: symbol C00004_c_host
- Pyridoxine [blood]: symbol C00314_b
- Pyridoxine [cytosol_host]: symbol C00314_c_host
- Orotate [blood]: symbol C00295_b
- Orotate [cytosol_host]: symbol C00295_c_host
- Retinal [cytosol_host]: symbol C00376_c_host
- 3-Sulfino-L-alanine [cytosol_host]: symbol C00606_c_host
- G00044_c_host [cytosol_host]
- Magnesium [cytosol_host]: symbol C00305_c_host
- Magnesium [blood]: symbol C00305_b
- 4-Methylumbelliferyl acetate [cytosol_host]: symbol C03837_c_host
- Oxalate [cytosol_host]: symbol C00209_c_host
- Oxalate [blood]: symbol C00209_b
- D-Ribose [cytosol_host]: symbol C00121_c_host
- D-Ribose [blood]: symbol C00121_b
- Acetoacetate [cytosol_host]: symbol C00164_c_host
- G00083_c_host [cytosol_host]
- Oleoyl-CoA [cytosol_host]: symbol C00510_c_host
- D-Galactose [cytosol_host]: symbol C00124_c_host
- 4-Aminobenzoate [cytosol_host]: symbol C00568_c_host
- 4-Aminobenzoate [blood]: symbol C00568_b
- 3-Methoxytyramine [cytosol_host]: symbol C05587_c_host
- Protein glutamate methyl ester [cytosol_host]: symbol C04142_c_host
- Acetyl phosphate [cytosol_host]: symbol C00227_c_host
- L-Ornithine [blood]: symbol C00077_b
- L-Ornithine [cytosol_host]: symbol C00077_c_host
- 5-Hydroxyindoleacetate [cytosol_host]: symbol C05635_c_host
- Ethanolamine phosphate [cytosol_host]: symbol C00346_c_host
- ADP-ribose [cytosol_host]: symbol C00301_c_host
- 5-FU [cytosol_host]: symbol C07649_c_host
- NAD+ [cytosol_host]: symbol C00003_c_host
- Oxalyl-CoA [cytosol_host]: symbol C00313_c_host
- Pyridoxine phosphate [cytosol_host]: symbol C00627_c_host
- Pyrimidine 5'-deoxynucleotide [cytosol_host]: symbol C08249_c_host
- Formate [cytosol_host]: symbol C00058_c_host
- Protoporphyrin [cytosol_host]: symbol C02191_c_host
- Putrescine [cytosol_host]: symbol C00134_c_host
- Putrescine [blood]: symbol C00134_b
- GDP [cytosol_host]: symbol C00035_c_host
- L-Alanine [cytosol_host]: symbol C00041_c_host
- L-Alanine [blood]: symbol C00041_b
- Perillyl aldehyde [cytosol_host]: symbol C02576_c_host
- N-Acetyl-D-mannosamine 6-phosphate [cytosol_host]: symbol C04257_c_host
- N4-Acetylaminobutanal [cytosol_host]: symbol C05936_c_host
- Quinone [cytosol_host]: symbol C15602_c_host
- 3,4-Dihydroxymandelaldehyde [cytosol_host]: symbol C05577_c_host
- Spermine [cytosol_host]: symbol C00750_c_host
- Spermine [blood]: symbol C00750_b
- Pantothenate [cytosol_host]: symbol C00864_c_host
- Pantothenate [blood]: symbol C00864_b
- Protoporphyrinogen IX [cytosol_host]: symbol C01079_c_host
- Adenosine [blood]: symbol C00212_b
- Adenosine [cytosol_host]: symbol C00212_c_host
- N-Acyl-D-mannosamine 6-phosphate [cytosol_host]: symbol C00686_c_host
- Chloroacetic acid [cytosol_host]: symbol C06755_c_host
- D-Glucarate [cytosol_host]: symbol C00818_c_host
- Carnosine [cytosol_host]: symbol C00386_c_host
- 1-(beta-D-Ribofuranosyl)-1,4-dihydronicotinamide [cytosol_host]: symbol C15497_c_host
- Ecgonine methyl ester [cytosol_host]: symbol C12448_c_host
- Glycolate [cytosol_host]: symbol C00160_c_host
- Choline [blood]: symbol C00114_b
- Choline [cytosol_host]: symbol C00114_c_host
- N6-(1,2-Dicarboxyethyl)-AMP [cytosol_host]: symbol C03794_c_host
- 3-(4-Hydroxyphenyl)pyruvate [cytosol_host]: symbol C01179_c_host
- 1D-myo-Inositol 1,3,4-trisphosphate [cytosol_host]: symbol C01243_c_host
- UDP [cytosol_host]: symbol C00015_c_host
- Glycoprotein alpha-L-fucosyl-(1,2)-D-galactose [cytosol_host]: symbol C04648_c_host
- 3-Methoxy-4-hydroxyphenylglycolaldehyde [cytosol_host]: symbol C05583_c_host
- L-Serine [cytosol_host]: symbol C00065_c_host
- L-Serine [blood]: symbol C00065_b
- 4-Acetamidobutanoate [cytosol_host]: symbol C02946_c_host
- 3,4-Dihydroxyphenylacetaldehyde [cytosol_host]: symbol C04043_c_host
- Cinnavalininate [cytosol_host]: symbol C05640_c_host
- D-Glucosamine [cytosol_host]: symbol C00329_c_host
- dCMP [cytosol_host]: symbol C00239_c_host
- N-Acylneuraminate [cytosol_host]: symbol C00591_c_host
- Xylitol [blood]: symbol C00379_b
- Xylitol [cytosol_host]: symbol C00379_c_host
- (S)-Lactate [blood]: symbol C00186_b
- (S)-Lactate [cytosol_host]: symbol C00186_c_host
- 1-Phosphatidyl-D-myo-inositol [cytosol_host]: symbol C01194_c_host
- Protein L-isoaspartate [cytosol_host]: symbol C03306_c_host
- G00039_c_host [cytosol_host]
- Glutathione disulfide [blood]: symbol C00127_b
- Glutathione disulfide [cytosol_host]: symbol C00127_c_host
- Leukotriene A4 [cytosol_host]: symbol C00909_c_host
- 3',5'-Cyclic GMP [cytosol_host]: symbol C00942_c_host
- L-Tryptophan [cytosol_host]: symbol C00078_c_host
- L-Tryptophan [blood]: symbol C00078_b
- Cyclobutadipyrimidine [cytosol_host]: symbol C03103_c_host
- L-Arabitol [blood]: symbol C00532_b
- L-Arabitol [cytosol_host]: symbol C00532_c_host
- dTDP [cytosol_host]: symbol C00363_c_host
- 4-Trimethylammoniobutanal [cytosol_host]: symbol C01149_c_host
- L-Sorbose [cytosol_host]: symbol C00247_c_host
- D-Sorbitol [blood]: symbol C00794_b
- D-Sorbitol [cytosol_host]: symbol C00794_c_host
- Cl- [cytosol_host]: symbol C00698_c_host
- Cl- [blood]: symbol C00698_b
- HCO3- [blood]: symbol C00288_b
- HCO3- [cytosol_host]: symbol C00288_c_host
- Nicotinate [blood]: symbol C00253_b
- Nicotinate [cytosol_host]: symbol C00253_c_host
- Cys-Gly [cytosol_host]: symbol C01419_c_host
- S-Adenosyl-L-homocysteine [cytosol_host]: symbol C00021_c_host
- D-Glucosamine 6-phosphate [cytosol_host]: symbol C00352_c_host
- NADPH [cytosol_host]: symbol C00005_c_host
- 1,2-D-Glucosyl-5-D-(galactosyloxy)-L-lysine-procollagen [cytosol_host]: symbol C04759_c_host
- D-Ribose 5-phosphate [cytosol_host]: symbol C00117_c_host
- Phenylacetaldehyde [cytosol_host]: symbol C00601_c_host
- Methanol [cytosol_host]: symbol C00132_c_host
- Formaldehyde [cytosol_host]: symbol C00067_c_host
- Iminoerythrose 4-phosphate [cytosol_host]: symbol C12215_c_host
- myo-Inositol [cytosol_host]: symbol C00137_c_host
- myo-Inositol [blood]: symbol C00137_b
- (9Z)-Octadecenoic acid [blood]: symbol C00712_b
- (9Z)-Octadecenoic acid [cytosol_host]: symbol C00712_c_host
- 1-Organyl-2-lyso-sn-glycero-3-phosphocholine [cytosol_host]: symbol C04317_c_host
- Pyrimidine [cytosol_host]: symbol C00396_c_host
- L-Glutamate [blood]: symbol C00025_b
- L-Glutamate [cytosol_host]: symbol C00025_c_host
- 1-Phosphatidyl-1D-myo-inositol 4-phosphate [cytosol_host]: symbol C01277_c_host
- H2O [cytosol_host]: symbol C00001_c_host
- Nicotinate D-ribonucleoside [cytosol_host]: symbol C05841_c_host
- (R)-Lactate [blood]: symbol C00256_b
- (R)-Lactate [cytosol_host]: symbol C00256_c_host
- Retinoate [cytosol_host]: symbol C00777_c_host
- dUMP [cytosol_host]: symbol C00365_c_host
- Phosphatidylcholine [cytosol_host]: symbol C00157_c_host
- NH3 [cytosol_host]: symbol C00014_c_host
- D-Glucose [blood]: symbol C00031_b
- D-Glucose [cytosol_host]: symbol C00031_c_host
- D-Mannose [cytosol_host]: symbol C00159_c_host
- Uracil [cytosol_host]: symbol C00106_c_host
- cis-3-Chloroacrylic acid [cytosol_host]: symbol C06615_c_host
- C16617_c_host [cytosol_host]
- 3-Phospho-D-glyceroyl phosphate [cytosol_host]: symbol C00236_c_host
- N-(L-Arginino)succinate [cytosol_host]: symbol C03406_c_host
- ATP [cytosol_host]: symbol C00002_c_host
- dUTP [cytosol_host]: symbol C00460_c_host
- Methylimidazoleacetic acid [cytosol_host]: symbol C05828_c_host
- beta-D-Galactosyl-1,4-beta-D-glucosylceramide [cytosol_host]: symbol C01290_c_host
- Pyridoxamine phosphate [cytosol_host]: symbol C00647_c_host
- ADPribose 2'-phosphate [cytosol_host]: symbol C03246_c_host
- 5,10-Methenyltetrahydrofolate [cytosol_host]: symbol C00445_c_host
- Phenylpyruvate [cytosol_host]: symbol C00166_c_host
- Propane-1,2-diol [cytosol_host]: symbol C00583_c_host
- Phosphatidate [cytosol_host]: symbol C00416_c_host
- (R)-Lactaldehyde [cytosol_host]: symbol C00937_c_host
- Mercaptopyruvate [cytosol_host]: symbol C00957_c_host
- Hypoxanthine [blood]: symbol C00262_b
- Hypoxanthine [cytosol_host]: symbol C00262_c_host
- D-Fructose 6-phosphate [cytosol_host]: symbol C00085_c_host
- gamma-L-Glutamyl-L-cysteine [cytosol_host]: symbol C00669_c_host
- G00071_c_host [cytosol_host]
- CO2 [cytosol_host]: symbol C00011_c_host
- Carboxyphosphamide [cytosol_host]: symbol C07646_c_host
- Glycoprotein [cytosol_host]: symbol C04866_c_host
- Formyl-CoA [cytosol_host]: symbol C00798_c_host
- L-Isoleucine [cytosol_host]: symbol C00407_c_host
- L-Isoleucine [blood]: symbol C00407_b
- 3,4-Dihydroxyphenylacetate [cytosol_host]: symbol C01161_c_host
- 4-Nitrophenol [cytosol_host]: symbol C00870_c_host
- Ubiquitin [cytosol_host]: symbol C00496_c_host
- Sodium [cytosol_host]: symbol C01330_c_host
- Sodium [blood]: symbol C01330_b
- 3-Sulfinylpyruvate [cytosol_host]: symbol C05527_c_host
- dCTP [cytosol_host]: symbol C00458_c_host
- C16614_c_host [cytosol_host]
- Hydroquinone [cytosol_host]: symbol C15603_c_host
- D-Galactosamine 6-phosphate [cytosol_host]: symbol C06377_c_host
- L-Metanephrine [cytosol_host]: symbol C05588_c_host
- Lipoate [cytosol_host]: symbol C00725_c_host
- Lipoate [blood]: symbol C00725_b
- Thiamin [blood]: symbol C00378_b
- Thiamin [cytosol_host]: symbol C00378_c_host
- Phosphoenolpyruvate [cytosol_host]: symbol C00074_c_host
- D-Glyceraldehyde [cytosol_host]: symbol C00577_c_host
- Nicotinate D-ribonucleotide [cytosol_host]: symbol C01185_c_host
- Benzoate [cytosol_host]: symbol C00180_c_host
- Glycerol [blood]: symbol C00116_b
- Glycerol [cytosol_host]: symbol C00116_c_host
- Acyl-CoA [cytosol_host]: symbol C00040_c_host
- L-Cysteate [cytosol_host]: symbol C00506_c_host
- D-Fructose 1-phosphate [cytosol_host]: symbol C01094_c_host
- Hydrogen cyanide [cytosol_host]: symbol C01326_c_host
- CTP [cytosol_host]: symbol C00063_c_host
- D-Xylose [cytosol_host]: symbol C00181_c_host
- 1D-myo-Inositol 1,3,4,5-tetrakisphosphate [cytosol_host]: symbol C01272_c_host
- 1-Phosphatidyl-1D-myo-inositol 5-phosphate [cytosol_host]: symbol C11557_c_host
- Trichloroacetate [cytosol_host]: symbol C11150_c_host
- 3,4-Dihydroxyphenylethyleneglycol [cytosol_host]: symbol C05576_c_host
- L-Aspartate [blood]: symbol C00049_b
- L-Aspartate [cytosol_host]: symbol C00049_c_host
- L-Adrenaline [cytosol_host]: symbol C00788_c_host
- O2.- [cytosol_host]: symbol C00704_c_host
- Se-Methylselenocysteine [cytosol_host]: symbol C05689_c_host
- Deamino-NAD+ [cytosol_host]: symbol C00857_c_host
- G00023_c_host [cytosol_host]
- 3,4-Dihydroxymandelate [cytosol_host]: symbol C05580_c_host
- C16634_c_host [cytosol_host]
- Tetrahydrofolate [cytosol_host]: symbol C00101_c_host
- Benzoyl phosphate [cytosol_host]: symbol C06206_c_host
- Estradiol-17beta [cytosol_host]: symbol C00951_c_host
- Pyridoxal [blood]: symbol C00250_b
- Pyridoxal [cytosol_host]: symbol C00250_c_host
- C16543_c_host [cytosol_host]
- D-Mannose 6-phosphate [cytosol_host]: symbol C00275_c_host
- Linoleate [blood]: symbol C01595_b
- Linoleate [cytosol_host]: symbol C01595_c_host
- N-Acetyl-O-acetylneuraminate [cytosol_host]: symbol C03708_c_host
- L-Asparagine [cytosol_host]: symbol C00152_c_host
- L-Asparagine [blood]: symbol C00152_b
- cis-3-Chloroallyl aldehyde [cytosol_host]: symbol C16348_c_host
- UDP-glucose [cytosol_host]: symbol C00029_c_host
- Catechol [cytosol_host]: symbol C00090_c_host
- 6-Pyruvoyltetrahydropterin [cytosol_host]: symbol C03684_c_host
- 6-Hydroxyhexanoic acid [cytosol_host]: symbol C06103_c_host
- Thymidine [cytosol_host]: symbol C00214_c_host
- Thymidine [blood]: symbol C00214_b
- NADP+ [cytosol_host]: symbol C00006_c_host
- D-Sedoheptulose 7-phosphate [cytosol_host]: symbol C05382_c_host
- 3-Methoxy-4-hydroxymandelate [cytosol_host]: symbol C05584_c_host
- Capecitabine [cytosol_host]: symbol C12650_c_host
- 3-Methoxy-4-hydroxyphenylacetate [cytosol_host]: symbol C06045_c_host
- D-Fructose [blood]: symbol C00095_b
- D-Fructose [cytosol_host]: symbol C00095_c_host
- ITP [cytosol_host]: symbol C00081_c_host
- Trihexosylceramide [cytosol_host]: symbol C04737_c_host
- Cholesterol [cytosol_host]: symbol C00187_c_host